# Fur regulon

Organism: Photorhabdus luminescens subsp. laumondii TTO1
Source: RegPrecise 3
Regulator type: Transcription factor
Regulation mode: repressor (activator)
Size: 72 genes in 28 operons
Method: comparative genomics reconstruction; positions are relative to the first gene's start codon

Regulated operons:
- adhE. Sites: ccaAtcaATAATaATTATC at -191 (score 3.9); AATAATAATTATCACTGAC at -185 (score 4.4). Genes: adhE (plu2496): iron-containing aldehyde-alcohol dehydrogenase.
- fur. Site: GGTTTTCATTTTCATTAGC at -106 (score 4.2). Genes: fur (plu1327): ferric uptake transcription regulator.
- plu3626-plu3625. Site: GAACTTTATATTCATTAGC at -223 (score 4). Genes: plu3626; plu3625: lipoprotein.
- fecI. Sites: GAAAATAATAATCATTTTC at -62 (score 5.3); AATAATCATTTTCATTTAT at -56 (score 4.6). Genes: fecI (plu1235): ECF-family RNA polymerase sigma factor fecI.
- sapA-sapB-sapC-sapD-sapF. Sites: ACAGATGATAATGGTTATC at -141 (score 4); GATAATGGTTATCAATACG at -135 (score 4.3). Genes: sapA (plu2587): ABC peptide transport periplasmic protein; sapB (plu2588): ABC peptide transport permease protein; sapC (plu2589): ABC peptide transport permease protein; sapD (plu2590): ABC peptide transport ATPase protein; sapF (plu2591): ABC peptide transport ATPase protein.
- fecA-fecB-fecC-fecD-fecE. Site: GTAAAAAATTATCATTTTC at -88 (score 4.5). Genes: fecA (plu4446): Iron(III) dicitrate outer membrane transporter precursor protein FecA; fecB (plu4447): iron(III) dicitrate-binding periplasmic protein; fecC (plu4448): Iron(III) dicitrate transport system permease protein FecC; fecD (plu4449): Iron(III) dicitrate transport system permease protein FecD; fecE (plu4450): Iron(III) dicitrate transport ATP-binding protein FecE.
- fecI-fecR. Site: TGTAATGATAACTATTCTC at -64 (score 4.5). Genes: fecI (plu4444): ECF-family RNA polymerase sigma factor fecI; fecR (plu4445): transmembrane signal transducer for ferric citrate transport.
- yiuA-yiuB-yiuC-plu2850. Sites: CATATTGATAAGTATTCTC at -78 (score 4.3); GATAAGTATTCTCATTTGT at -72 (score 4). Genes: yiuA (plu2853): siderophore ABC transporter, substrate binding periplasmic protein; yiuB (plu2852): ferric-enterobactin ABC-transporter, permease component; yiuC (plu2851): ferric-enterobactin ABC transporter ATP-binding protein; plu2850: Outer membrane receptor for ferrienterochelin.
- feoA-feoB-plu0207. Sites: AATGTTGGTTATTATTCTC at -244 (score 4); GGTTATTATTCTCATTTGC at -238 (score 4.2). Genes: feoA (plu0209): ferrous iron transport protein A; feoB (plu0208): ferrous iron transport protein B; plu0207: ferrous iron transport protein C.
- yjjZ. Sites: GATATTGGTAATCATTATC at -92 (score 5.2); GGTAATCATTATCATTTGT at -86 (score 4.7). Genes: yjjZ (plu4253): putative membrane protein.
- sufA-sufB-sufC-sufD-sufS-sufE. Sites: GATAAAGGTTATCATTACC at -87 (score 4.4); GGTTATCATTACCATTATA at -81 (score 4.3). Genes: sufA (plu2622): scaffold protein for iron-sulfur cluster assembly; sufB (plu2621): FeS assembly protein; sufC (plu2620): FeS assembly ATPase; sufD (plu2619): FeS assembly protein; sufS (plu2618): Selenocysteine lyase; sufE (plu2617): cysteine desulfuration protein.
- fhuF. Sites: GACAATGATAATAATAATA at -100 (score 4.3); GATAATAATAATAATTATC at -94 (score 5.3); AATAATAATTATCATAATT at -88 (score 4.9); AATTATCATAATTATATTT at -82 (score 4.1). Genes: fhuF (plu4627): ferric iron reductase involved in ferric hydroximate transport.
- sitA-sitB-sitC-sitD. Sites: GATATTGATAATCGTTATC at -49 (score 5.2); GATAATCGTTATCATATAC at -43 (score 4.5). Genes: sitA (plu2672): iron ABC transporter, periplasmic substrate-binding protein; sitB (plu2673): ATP-binding protein for iron and manganese ABC transporter; sitC (plu2674): iron ABC transporter, membrane protein; sitD (plu2675): iron ABC transporter, membrane protein.
- hemP-hemR-hemS-hemT-hemU-hemV. Sites: TATAACGATAATAATTCTC at -54 (score 4.7); GATAATAATTCTCACTATG at -48 (score 4.6). Genes: hemP (plu2631): hemin uptake protein; hemR (plu2632): TonB-dependent outer membrane hemin receptor; hemS (plu2633): hemin transport protein; hemT (plu2634): hemin ABC transporter, substrate-binding protein; hemU (plu2635): hemin transport ABC permease protein; hemV (plu2636): hemin transport system ATP-binding protein.
- bfd-bfr. Sites: TGAAATGAGACTCATTATT at -59 (score 4.4); GAgAcTcATtATtATTtaa at -53 (score 3.6). Genes: bfd (plu4729): bacterioferritin-associated ferredoxin; bfr (plu4728): bacterioferrin.
- viuB. Sites: TTTAATGATAATAATTATC at -97 (score 5); GATAATAATTATCATTTTC at -91 (score 5.5). Genes: viuB (plu2040): FAD-binding 9 siderophore-interacting domain protein.
- cjrA. Site: GTAAACGATTCTTATTATC at -45 (score 4.5). Genes: cjrA (plu2718): putative lipoprotein of unknown function DUF399.
- sodA. Site: GGTATTGATAAGCATTTCC at -102 (score 4.3). Genes: sodA (plu0075): manganese/iron superoxide dismutase.
- cjrB. Sites: AAAAATAATTTTCATTAGC at -73 (score 4.7); GCATATGAAATTAATTATC at -56 (score 4); GAAATTAATTATCATTACT at -50 (score 4.5). Genes: cjrB (plu2717): TonB family protein.
- ftnA. Sites: TTAAATGAGATTCATTTTC at -147 (score 4.4); GAGATTCATTTTCATTTTT at -141 (score 4.4). Genes: ftnA (plu2689): ferritin.
- plu2637. Sites: ATAATTGATAATTATTATC at -125 (score 4.7); GATAATTATTATCATTTAT at -119 (score 4.9). Genes: plu2637: putative membrane protein.
- exbB-exbD. Site: AATAATGATAATTACTATC at -98 (score 5.1). Genes: exbB (plu3941): TonB-dependent siderophore transporter component ExbB; exbD (plu3940): TonB-dependent siderophore transporter component ExbD.
- FuyA-YbtX-nrpA-nrpA-irp2-nrpS-nrpU-nrpT-ybtE. Sites: ATTAATGAGAATCATTATC at -160 (score 5.1); GAGAATCATTATCAATAGT at -154 (score 4.6). Genes: FuyA (plu2316): TonB-dependent receptor; YbtX (plu2317): MFS-family transporter; nrpA (plu2318): siderophore ABC transporter, ATP-binding/permease protein; nrpA (plu2319): siderophore ABC transporter, ATP-binding/permease protein; irp2 (plu2320): non-ribosomal peptide synthase (siderophore synthase); nrpS (plu2321): non-ribosomal peptide synthase (siderophore synthase); nrpU (plu2322): thiazolinyl-S-HMWP1 reductase, siderophore synthesis; nrpT (plu2323): siderophore biosynthetic protein (thioesterase); ybtE (plu2324): salicyl-AMP ligase.
- plu0741-plu0740. Sites: AAAAGTGATAATGATTTGC at -39 (score 4.3); GATAATGATTTGCATTTAC at -33 (score 4.7). Genes: plu0741: RNA polymerase, sigma-24 subunit, ECF subfamily; plu0740: Fe(2+)-dicitrate sensor, transmembrane component.
- plu0739. Site: AATAAAAATAATCATTTTT at -88 (score 4.6). Genes: plu0739: TonB-dependent heme/hemoglobin receptor.
- plu4621-fhuE-fepB-fepD-fepG-fepC. Sites: GTTAATGATAATAATTTGT at -196 (score 4.6); GATAATAATTTGTATTAAT at -190 (score 4.2). Genes: plu4621; fhuE (plu4622): ferric ion outer-membrane receptor precursor; fepB (plu4623): ferric enterobactin ABC transporter, periplasmic protein; fepD (plu4624): ferric enterobactin ABC transporter, permease protein; fepG (plu4625): ferric enterobactin ABC transporter, permease protein; fepC (plu4626): ferric enterobactin ABC transporter, ATPase protein.
- plu4257. Sites: AATAATAGTAATTGTTCTT at -42 (score 4.1); AGTAATTGTTCTTATTATT at -36 (score 4.1). Genes: plu4257: putative enterochelin esterase.
- plu3515. Sites: TTTTATGATAATGATTATC at -131 (score 4.7); GATAATGATTATCATTTCA at -125 (score 4.9). Genes: plu3515.

Biological process: Iron homeostasis
Effector: Iron ion, (Fe2+)
Regulator family: FUR
Regulator locus tag: plu1327
Regulog: Fur - Enterobacteriales
